Organism: Escherichia coli (strain SE11)

Sub-pathway: protoheme from protoporphyrin-IX
Step 1 of 1: Ferrochelatase, gene hemH (ECSE_0500), UniProt B6I0C7, EC 4.98.1.1
  heme b + 2 H(+) = protoporphyrin IX + Fe(2+) [RHEA:22584]
  Location: Cytoplasm
  Evidence for the pathway: by sequence model

Pathway: protoheme biosynthesis (porphyrin-containing compound metabolism) in Escherichia coli (strain SE11).
